Steroid hormone biosynthesis
Organism: Homo sapiens
Source: KEGG-PC, pathway

Members (24):
AKR1C4, AKR1D1, COMT, CYP11A1, CYP11B1, CYP11B2, CYP17A1, CYP19A1, CYP1A1, CYP1B1, CYP21A2, CYP3A43, CYP7A1, CYP7B1, HSD11B2, HSD17B3, HSD17B6, HSD3B1, Q5DT02, SRD5A3, STS, SULT1E1, SULT2A1, SULT2B1